Organism: Homo sapiens
Source: HTRIdb
Content: experimentally verified transcription factor binding to human genes, grouped by technique and paper

Chromatin Immunoprecipitation, PMID 19340300 (1):
CDKN2A

Transcription factor: DBP (D-box binding PAR bZIP transcription factor)
